Multiple mechanisms of T-cell exhaustion induced by neutrophils in the TME
Tumor-associated neutrophils: Critical regulators in cancer progression and therapeutic resistance (Review). Rui Hou, et al. Int J Oncol. 2025 Apr;66(4). PMC11900975, F2

Multiple mechanisms of T-cell exhaustion induced by neutrophils in the TME. (A) Isolated TANs induce apoptosis of CD8+ T cells in the TME via TNF-α and NO contact-dependent mechanisms. (B) Tumor-secreted nicotinamide phosphoribosyl transferase reprograms CD10+ALPL+ neutrophils via neurotrophic tropomyosin receptor kinase 1, maintaining their immaturity and inhibiting their maturation and activation. These neutrophils induce T-cell exhaustion and resistance to anti-PD-1 treatment. (C) Release of granulocyte-macrophage colony-stimulating factor induces TAN activation, which is accompanied by the induction of PD-L1 expression on these cells via JAK-STAT3 signaling pathway activation. These activated neutrophils contribute to immunosuppression and cancer progression by inhibiting T-cell immunity in a PD-L1/PD-1-dependent manner. TANs, tumor-associated neutrophils; NO, nitric oxide; TME, tumor microenvironment; PD-1, programmed cell death 1; PD-L1, programmed cell death ligand 1; TNF, tumor necrosis factor; NAMPT, nicotinamide phosphoribosyl transferase; NTRK1, neurotrophic tropomyosin receptor kinase 1; TCR, t cell receptor; MHC, major histocompatibility complex; GM-CSF, granulocyte-macrophage colony-stimulating factor; JAK-STAT3, janus kinase-signal transducer and activator of transcription 3

Candidate Homo sapiens genes, from OCR of the figure and alias matching: CD69, NAMPT, NTRK1, ALPL, STAT3
